Reaction: 2-Dehydro-D-glucose + 2,3,5,6-tetrachlorohydroquinone + 2 H(+) = 2,3,5,6-tetrachloro-1,4-benzoquinone + D-glucose
Mass and charge balanced.
Compounds:
- 2-Dehydro-D-glucose (MNXM1104378; keggC:C02779), C6H10O6, charge 0, SMILES O=C1[C@H](O)O[C@H](CO)[C@@H](O)[C@@H]1O
- 2,3,5,6-tetrachlorohydroquinone (MNXM1622; chebi:57994), C6Cl4O2, charge -2, SMILES [O-]C1=C(Cl)C(Cl)=C([O-])C(Cl)=C1Cl
- H(+) (MNXM1; mnx:PROTON), H, charge 1, SMILES [H+]
- 2,3,5,6-tetrachloro-1,4-benzoquinone (MNXM12994; chebi:36703), C6Cl4O2, charge 0, SMILES O=C1C(Cl)=C(Cl)C(=O)C(Cl)=C1Cl
- D-glucose (MNXM1364061; chebi:4167), C6H12O6, charge 0, SMILES OC[C@H]1OC(O)[C@H](O)[C@@H](O)[C@@H]1O

The same reaction in each source database:
- SABIO-RK: D-Glucose + Tetrachloro-1,4-benzoquinone = 2-Dehydro-D-glucose + Tetrachlorohydroquinone

Names: pyranose oxidase
EC numbers: 1.1.3.10 (pyranose oxidase)
Source identifiers: SABIO-RK 10743
MetaNetX MNXR130000
